Possible Homo sapiens genes, matched automatically to the figure's text: MVK, ME2, MVD

Caption: Abundance changes of transcripts involved in the terpenoid biosynthesis pathways in response to MeJA. This pathway illustrates the major terpenoid metabolic intermediates and their synthetases. AACT, Acetyl-CoA-acetyltransferase; HMGS, Hydroxy methyl glutaryl-CoA synthase; HMGR, 3-hydroxy-3-methylglutaryl-coenzyme A reductase; MVK, Mevalonate kinase; PMK, Phosphomevalonate kinase; MVD, Mevalonate decarboxylase; DXS, 1-deoxy-D-xylulose-5-phosphate synthase; DXR, 1-deoxy-D-xylulose 5-phosphate reductoisomerase; MCT, 2-C-methyl-D-erythritol 4-phosphate cytidylyltransferase; CMK, 4-(Cytidin 5’-monophospho)-2-C-methyl-D-erythritol kinase; MDS, 2-C-methyl-D-erythritol 2,4-cyclodiphosphate synthase; HDS, 4-hydroxy-3-methylbut-2-en-1-yl diphosphate synthase; HDR, 1-hydroxy-2-methyl-2-(E)-butenyl 4-diphosphate reductase; IDI, Isopentenyl-diphosphate delta-isomerase; GPPS, Geranyl diphosphate synthase; FPPS, Farnesyl diphosphate synthase; GGPPS, Geranylgeranyl pyrophosphate synthase; TPS, Terpenoid synthase. The heatmaps adjacent to these enzymes indicate the normalized FPKM values of DEGs, highlighting transcriptional changes under MeJA treatment. The expression level is indicated by a change in color, blue indicates a lower expression level, red indicates a higher expression level
Paper: Transcriptomic analysis of Atractylodes lancea (Thunb.) DC under methyl jasmonate induction reveals the terpene synthase genes related to sesquiterpenoid biosynthesis. Baiyi Zhang, et al. BMC Genomics. 2026;27(NA). PMC12983618, F4
Pathway figure: Abundance changes of transcripts involved in the terpenoid biosynthesis pathways in response to MeJA
